Recurrent Pyroglutamic Acidosis in the Context of Undiagnosed Liver Cirrhosis—A Case Report
Recurrent Pyroglutamic Acidosis in the Context of Undiagnosed Liver Cirrhosis—A Case Report. Bradley J.W. Allen, et al. J Clin Exp Hepatol. 2021 Sep-Oct;11(5):623-627. PMC8414321, F1

The γ-glutamyl cycle shown highlights the relevant risk factors and their contribution to a pathological state of 5-oxoprolinaemia. With cysteine, glycine and glutathione depletion, the alternative pathway is favoured leading to the breakdown of γ-glutamyl cysteine into γ-glutamyl amino acid and a thus an accumulation of 5-oxoproline. This is further confounded by inhibition of its breakdown by 5-oxoprolinase and renal impairment. Ultimately, this results in the pyroglutamic acidosis as discussed in this case and the pathophysiology that occurs.
